Organism: Homo sapiens
Source: PhosphoSitePlus regulatory sites

Modified sites with a known effect (2):
- T1031 phosphorylation: GTGSDVQtPKCHLKR | function: molecular association, regulation; intracellular localization | process: DNA repair, altered | protein binding: MRE11A (induced) | PMID 34871413
- S1276 phosphorylation: DAIMDGAsPDYVLVE | function: molecular association, regulation; intracellular localization | process: DNA repair, altered | protein binding: BRCA1 (induced) | note: induces cell survival, recruits BRCA1-C complex to DSBs | PMID 31501894

Protein: ERCC6 (ERCC excision repair 6, chromatin remodeling factor)
Protein type: DNA repair, damage; EC 3.6.1.-; EC 3.6.4.-; Helicase; Transcription regulation
UniProt: Q03468
